Pathway: pentose phosphate pathway
Organism: Cupriavidus necator (strain ATCC 17699 / DSM 428 / KCTC 22496 / NCIMB 10442 / H16 / Stanier 337) (Ralstonia eutropha)

Class: Carbohydrate degradation

Member: Transketolase, chromosomal, gene cbbTC (H16_B1388), UniProt P21725, EC 2.2.1.1
  D-sedoheptulose 7-phosphate + D-glyceraldehyde 3-phosphate = aldehydo-D-ribose 5-phosphate + D-xylulose 5-phosphate [RHEA:10508]
  Cofactors: Mg(2+), Ca(2+), Mn(2+), Co(2+), thiamine diphosphate
  Evidence for the pathway: curator inference
Member: Transketolase, plasmid, gene cbbTP (PHG420), UniProt P21726, EC 2.2.1.1
  D-sedoheptulose 7-phosphate + D-glyceraldehyde 3-phosphate = aldehydo-D-ribose 5-phosphate + D-xylulose 5-phosphate [RHEA:10508]
  Cofactors: Mg(2+), Ca(2+), Mn(2+), Co(2+), thiamine diphosphate
  Evidence for the pathway: curator inference

Sub-pathway: D-ribose 5-phosphate from D-ribulose 5-phosphate (non-oxidative stage)
Step 1 of 1: Ribose-5-phosphate isomerase A, gene rpiA (H16_A2345), UniProt Q0K980, EC 5.3.1.6
  aldehydo-D-ribose 5-phosphate = D-ribulose 5-phosphate [RHEA:14657]
  Evidence for the pathway: by sequence model

Sub-pathway: D-glyceraldehyde 3-phosphate and beta-D-fructose 6-phosphate from D-ribose 5-phosphate and D-xylulose 5-phosphate (non-oxidative stage)
Step 2 of 3: Transaldolase, gene tal (H16_A2346), UniProt Q0K979, EC 2.2.1.2
  D-sedoheptulose 7-phosphate + D-glyceraldehyde 3-phosphate = D-erythrose 4-phosphate + beta-D-fructose 6-phosphate [RHEA:17053]
  Location: Cytoplasm
  Evidence for the pathway: by sequence model
